# gastrokine-2
KEGG ortholog K25539
Symbol: GKN2

Functional classification:
* KEGG Orthology (KO) > Not Included in Pathway or Brite > Unclassified: signaling and cellular processes > Signaling proteins

Genes in model organisms:
* Homo sapiens (human): GKN2
* Mus musculus (house mouse): Gkn2
* Rattus norvegicus (rat): Gkn2

References:
* Westley BR et al. Interaction between TFF1, a gastric tumor suppressor trefoil protein, and TFIZ1, a brichos domain-containing protein with homology to SP-C. Biochemistry 44:7967-75 (2005) PMID:15924415
